capped pre-mRNA:CBC:RNA Pol II (phosphorylated) co (capped pre-mRNA:CBC:RNA Pol II (phosphorylated) complex [nucleoplasm])
Signalling relations curated in SPIKE. Organism: Homo sapiens.
Generated from Reactome capped_pre_mRNA_CBC_RNA_Pol_II__phosphorylated__complex__nucleoplasm_1. Matched to Reactome capped, methylated pre-mRNA:CBC Complex [nucleoplasm]

- Complex with members: RNA Polymerase II (unphosphorylated):TFIIF complex, Cap Binding Complex (CBC)
- Member of: ATAC A Complex (complex)